Inhibition of Ceramide Synthase leads to Reduced complex sphingolipids
Key event relationship 2694, AOP-Wiki
Upstream event: Inhibition of Ceramide Synthase
Downstream event: Reduced complex sphingolipids

Part of:
- Ceramide synthase inhibition leading to neural tube defects (AOP 449)

Biological plausibility:
Ceramide synthases (CerS) inhibition primarily results in accumulation of sphingoid bases and a decrease in levels of ceramides, which are the precursors of complex sphingolipids (for review, see Futerman and Hannun, 2004; Mullen et al., 2011). It is therefore highly plausible that the inhibition of ceramide synthase would result in a decrease in levels of complex sphingolipids.

Empirical evidence:
Several studies report decrease in glycosphingolipids and SM after CerS inhibition, using mostly FB1 as an inhibitor of CerS (for example, Babenko and Kharchenko, 2015; Merrill et al., 1993; Stevens and Tang, 1997).

Uncertainties and inconsistencies:
it remains to be determined whether there are differences between different complex glycosphingolipids (e.g., sphingomyelin, gangliosides, etc.) - are some more impacted and/or more essential for the downstream events than the others?

References:
metabolism on insulin-induced glucose uptake and glycogen synthesis in liver cells of old rats. Biochem. 80, 104–112. https://doi.org/10.1134/S0006297915010125
Futerman, A.H., Hannun, Y.A., 2004. The complex life of simple sphingolipids. EMBO Rep. 5, 777–782. https://doi.org/10.1038/sj.embor.7400208
Merrill, A.H., Van Echten, G., Wang, E., Sandhoff, K., 1993. Fumonisin B1 inhibits sphingosine (sphinganine) N-acyltransferase and de novo sphingolipid biosynthesis in cultured neurons in situ. J. Biol. Chem. 268, 27299–27306. https://doi.org/10.1016/s0021-9258(19)74249-5
Mullen, T.D., Jenkins, R.W., Clarke, C.J., Bielawski, J., Hannun, Y.A., Obeid, L.M., 2011. Ceramide synthase-dependent ceramide generation and programmed cell death: Involvement of salvage pathway in regulating postmitochondrial events. J. Biol. Chem. 286, 15929–15942. https://doi.org/10.1074/jbc.M111.230870
Stevens, V.L., Tang, J., 1997. Fumonisin B1-induced sphingolipid depletion inhibits vitamin uptake via the glycosylphosphatidylinositol-anchored folate receptor. J. Biol. Chem. 272, 18020–18025. https://doi.org/10.1074/jbc.272.29.18020